NAT1 (SGD:S000002198)
GO-CAM causal activity model. Organism: Saccharomyces cerevisiae S288C.

Annotated activities:
- NAT1 acts in N-terminal protein amino acid acetylation [direct assay: PMID 2551674]
- NAT1 has ribosome binding [direct assay: PMID 14517307]
Other statements:
- NAT1 (contributes to protein-N-terminal amino-acid acetyltransferase activity) [direct assay: PMID 2551674]
- NAT1 (located in mitochondrion) [high throughput direct assay: PMID 16823961]
- NAT1 (part of NatA complex) [direct assay: PMID 14517307]